A mathematical model

Component R
  values: R = 0 pg ml, L_ = 30 ng ml, T_ = 8 ng ml, dR = 0.1 first order rate constant, rR = 0.1 ng ml min
  d(R)/dtime = rR * H - dR * R
  x = 2 - (L / L_ + T / T_)
  H = {0 if x < 0; 0.5 if x = 0; 1 if x > 0}
Component L
  values: L = 10 ng ml, dL = 0.015 first order rate constant, rL = 5 first order rate constant
  d(L)/dtime = rL * R - dL * L
Component T
  values: T = 12 ng ml, dT = 0.023 first order rate constant, rT = 0.01 first order rate constant
  d(T)/dtime = rT * L - dT * T

This is A model for the control of testosterone secretion (CellML model).

Publication: PMID 3306160

Blood testosterone levels in human males fluctuate over 2-3 hour periods. Testosterone secretion from the testes is stimulated by luteinizing hormone (LH) and the production of LH is, in turn, stimulated by the hypothalamic hormone luteinizing hormone releasing hormone (LHRH). Interestingly, the observed fluctuations in the blood levels of testosterone can be traced back to the pulsatile release of LHRH. Several mathematical models have been proposed to describe the pulsatile release of these three hormones. These models can be divided into two different classes:
Those which assume the existence of a neural clock; a pulse-generator which forces the hypothalamic secretion of LHRH.
And those which assume there is no external pulse input, but explain the hormone pulsatility through interactions between the components of the system which produce feedback oscillations.
In the paper described here, Cartwright and Husain propose mathematical model incorporating time delays and negative feedback loops to describe the kinetics of the hormone cascade in the secretion of testosterone. Their model falls into the second category of models described above. The model has three components; the hypothalamus, pituitary and testes, and the rate of LH release from the pituitary depends on the the LHRH concentration, and the rate of testosterone synthesis in the testes depends on the LH concentration (as summarised in the figure below).
The complete original paper reference is cited below:
A model for the control of testosterone secretion, Mark Cartwright and Masud Husain, 1986, Journal of Theoretical Biology , 123, 239-250. (A PDF version of the article is available to journal subscribers on the Journal of Theoretical Biology website.) PubMed ID: 3306160
It should be noted that in its current form, the CellML description of the this model is unable to perfectly capture the simulation results of the published model, this is due to the time delays which are difficult to describe in the CellML code.